Target: SEC23B
Organism: Homo sapiens
Identifier: Q15437
Protein name: Protein transport protein Sec23B

Regulation collected from pathway and interaction resources:
1. ULK1 (Serine/threonine-protein kinase ULK1) activates SEC23B [PhosphoSite, REACH, SIGNOR, Sparser, iPTMnet; PMID 30596474, 31595159]
2. FBXW5 (F-box/WD repeat-containing protein 5) inhibits SEC23B [SIGNOR; PMID 30596474]
3. SAR1A (Small COPII coat GTPase SAR1A) activates SEC23B [SIGNOR; PMID 30605680]
4. SEC23IP (SEC23-interacting protein) activates SEC23B [SIGNOR; PMID 10400679]
5. MYC (Myc proto-oncogene protein) induces transcription of SEC23B [DoRothEA-A, HTRI, HTRIdb, RegNetwork, TRED, DoRothEA confidence A; PMID 12747840]
6. Phosphorylation at Ser186 by ULK1 [PhosphoSite, REACH, SIGNOR, Sparser; PMID 30596474, 31595159]
7. Binding partners, no direction known: SEC23A [HINT, HuRI, IntAct; PMID 33961781, 32296183]; SEC24C [HINT, HPRD, IntAct, SPIKE; PMID 33961781, 35271311, 16189514, 31515488]; SEC24D [HINT, HPRD, HuRI, IntAct, SPIKE; PMID 33961781, 35271311, 16189514, 21516116, 25416956, 31515488]

Intercellular roles and location: intracellular